Hpgds, hematopoietic prostaglandin D synthase (Rattus norvegicus)
============================================================

Lipid-related gene in the LIPID MAPS Proteome Database (LMP012665). Gene ID 58962. UniProt O35543.

Synonyms: Ptgds2;
Alternate names: hematopoietic prostaglandin D synthase; H-PGDS; GST class-sigma; glutathione S-transferase; prostaglandin-H2 D-isomerase; glutathione-dependent PGD synthase; glutathione-dependent PGD synthetase; prostaglandin D2 synthase 2, hematopoietic; glutathione-requiring prostaglandin D synthase;
Map Location: 4q31
EC Number: 5.3.99.2
Summary: catalyzes the isomerization of prostaglandin H2 to prostaglandin D2 in prostaglandin biosynthesis [RGD, Feb 2006]
Biophysicochemical Properties: Kinetic parameters: KM=100 uM for glutathione for the prostaglandin D synthase activity {ECO:0000269 PubMed:10871602, ECO:0000269 PubMed:11672424}; KM=500 uM for glutathione for the glutathione-conjugating activity {ECO:0000269 PubMed:10871602, ECO:0000269 PubMed:11672424}; KM=500 uM for PGH2 for the prostaglandin D synthase activity ; KM=3 mM for 1-chloro-2,4-dinitrobenzene ; Vmax=17.6 umol/min/mg enzyme with 1-bromo-2,4-dinitrobenzene as substrate {ECO:0000269 PubMed:10871602, ECO:0000269 PubMed:11672424}; Vmax=9.2 umol/min/mg enzyme with 1-chloro-2,4-dinitrobenzene as substrate {ECO:0000269 PubMed:10871602, ECO:0000269 PubMed:11672424}; Vmax=48.3 umol/min/mg enzyme with 1-fluoro-2,4-dinitrobenzene as substrate {ECO:0000269 PubMed:10871602, ECO:0000269 PubMed:11672424}; Vmax=17.9 umol/min/mg enzyme with 1-iodo-2,4-dinitrobenzene as substrate {ECO:0000269 PubMed:10871602, ECO:0000269 PubMed:11672424}; Vmax=0.35 umol/min/mg enzyme with cumene hydroperoxide as substrate {ECO:0000269 PubMed:10871602, ECO:0000269 PubMed:11672424}; Vmax=10.2 umol/min/mg enzyme with allyl isothiocyanate as substrate {ECO:0000269 PubMed:10871602, ECO:0000269 PubMed:11672424}; Vmax=11.3 umol/min/mg enzyme with benzyl isothiocyanate as substrate {ECO:0000269 PubMed:10871602, ECO:0000269 PubMed:11672424};
Catalytic Activity: (5Z,13E,15S)-9-alpha,11-alpha-epidioxy-15- hydroxyprosta-5,13-dienoate = (5Z,13E,15S)-9-alpha,15-dihydroxy- 11-oxoprosta-5,13-dienoate.
Catalytic Activity: RX + glutathione = HX + R-S-glutathione.
Cofactor: Name=glutathione; Xref=ChEBI:CHEBI:57925; Evidence={ECO:0000269 PubMed:10871602, ECO:0000269 PubMed:11672424}; Note=Glutathione is required for the prostaglandin D synthase activity. {ECO:0000269 PubMed:10871602, ECO:0000269 PubMed:11672424};
Function: Bifunctional enzyme which catalyzes both the conversion of PGH2 to PGD2, a prostaglandin involved in smooth muscle contraction/relaxation and a potent inhibitor of platelet aggregation, and the conjugation of glutathione with a wide range of aryl halides and organic isothiocyanates. Also exhibits low glutathione-peroxidase activity towards cumene hydroperoxide. {ECO:0000269 PubMed:10871602, ECO:0000269 PubMed:11672424, ECO:0000269 PubMed:16547010, ECO:0000269 PubMed:9323136}.
Similarity: Belongs to the GST superfamily. Sigma family
Similarity: Contains 1 GST C-terminal domain
Similarity: Contains 1 GST N-terminal domain
Subcellular Location: Cytoplasm.
Subunit: Homodimer
Tissue Specificity: Highly expressed in spleen and bone marrow. Lower levels of expression in small intestine, colon, liver, pancreas and skin. Not detected in brain, heart, lung or kidney (at protein level). {ECO:0000269 PubMed:11672424, ECO:0000269 PubMed:9323136}.
KEGG pathways: Arachidonic acid metabolism; Metabolic pathways
Reactome pathways: Arachidonic acid metabolism; Biological oxidations; Glutathione conjugation; Metabolism; Metabolism of lipids and lipoproteins; Phase II conjugation; Synthesis of Prostaglandins (PG) and Thromboxanes (TX)
GO function: calcium ion binding (ISS); glutathione transferase activity (IEA); magnesium ion binding (ISS); prostaglandin-D synthase activity (ISS)
GO process: prostaglandin biosynthetic process (TAS); prostaglandin metabolic process (ISS)
GO component: cytoplasm (IEA)
Domains: Glutathione S-transferase, C-terminal; Glutathione S-transferase, C-terminal-like; Glutathione S-transferase, N-terminal; Thioredoxin-like fold